JWS Online model nakakuki2


The SBML for this model was obtained from the BioModels database (BioModels ID: BIOMD0000000251) Biomodels notes: reproduction of the 10 nM HRG stimlations depicted in figures 4BCD of the original publication. The results were obtained using SBML ODESolver. JWS Online curation: This model was curated by reproducing the figures as described in the BioModels Notes. No additional changes were made.

Ligand-specific c-Fos expression emerges from the spatiotemporal control of ErbB network dynamics.

  • Takashi Nakakuki
  • Marc R Birtwistle
  • Yuko Saeki
  • Noriko Yumoto
  • Kaori Ide
  • Takeshi Nagashima
  • Lutz Brusch
  • Babatunde A Ogunnaike
  • Mariko Okada-Hatakeyama
  • Boris N Kholodenko
Cell 2010; 141 (5): 884-896
Abstract
Activation of ErbB receptors by epidermal growth factor (EGF) or heregulin (HRG) determines distinct cell-fate decisions, although signals propagate through shared pathways. Using mathematical modeling and experimental approaches, we unravel how HRG and EGF generate distinct, all-or-none responses of the phosphorylated transcription factor c-Fos. In the cytosol, EGF induces transient and HRG induces sustained ERK activation. In the nucleus, however, ERK activity and c-fos mRNA expression are transient for both ligands. Knockdown of dual-specificity phosphatases extends HRG-stimulated nuclear ERK activation, but not c-fos mRNA expression, implying the existence of a HRG-induced repressor of c-fos transcription. Further experiments confirmed that this repressor is mainly induced by HRG, but not EGF, and requires new protein synthesis. We show how a spatially distributed, signaling-transcription cascade robustly discriminates between transient and sustained ERK activities at the c-Fos system level. The proposed control mechanisms are general and operate in different cell types, stimulated by various ligands.

0.001 litre
60.0 second
0.001 mole
Compartments (id, dimensions, size)
compartment compartment 3.0 1.0
Species (id, initial quantity, compartment)
DUSP DUSP 0.0 compartment (compartment)
cFOS cFOS 0.0 compartment (compartment)
cFOSm cFOSmRNA 0.0 compartment (compartment)
cFOSp cFOS preRNA 0.0 compartment (compartment)
pRSKn pRSKn 0.0 compartment (compartment)
pcFOS pc-FOS 0.0 compartment (compartment)
ppERKc ppERK(cytosol) 0.0 compartment (compartment)
ppERKn ppERK(nucleus) 0.0 compartment (compartment)
x1 x1 0.0 compartment (compartment)
x2 x2 0.0 compartment (compartment)

Reactions (id, equation, then rate law)
reaction_1 1 PhIM 1 ∅ > x1

compartment * (-x1 / tau1 + K1 * L / tau1)
reaction_2 1 PhIM 2 ∅ > x2

compartment * (-x2 / tau2 + K2 * L / tau2)
reaction_3 2a ppERKn ∅ > ppERKn

compartment * (k1 * ppERKc - k2 * ppERKn - k3 * DUSP * ppERKn)
reaction_4 2b DUSP ∅ > DUSP

compartment * k * ppERKn
reaction_5 3 pRSKn ∅ > pRSKn

compartment * (k4 * ppERKn - k5 * pRSKn)
reaction_6 4 cFOSp ∅ > cFOSp

compartment * (pow(ppERKn * pRSKn, n) / (pow(k6, n) + pow(ppERKn * pRSKn, n)) - k7 * cFOSp)
reaction_7 5 cFOSm ∅ > cFOSm

compartment * (k7 * cFOSp - k8 * cFOSm)
reaction_8 6 cFOS ∅ > cFOS

compartment * (k9 * cFOSm - k10 * cFOS - k11 * cFOS * ppERKc + k13 * pcFOS)
reaction_9 7 pcFOS ∅ > pcFOS

compartment * (k11 * cFOS * ppERKc - k12 * pcFOS - k13 * pcFOS)

Global parameters

Id Value
K1 1.09
K2 2.89
L 1.0
k11 0.11
k13 0.06
k7 0.5
tau1 3.07
tau2 472.0

Local parameters

Id Value Reaction
k1 15.0 reaction_3 (2a ppERKn)
k2 50.0 reaction_3 (2a ppERKn)
k3 14.0 reaction_3 (2a ppERKn)
k 1.0 reaction_4 (2b DUSP)
k4 0.1 reaction_5 (3 pRSKn)
k5 0.15 reaction_5 (3 pRSKn)
k6 0.13 reaction_6 (4 cFOSp)
n 1.1 reaction_6 (4 cFOSp)
k8 0.08 reaction_7 (5 cFOSm)
k10 0.3 reaction_8 (6 cFOS)
k9 0.3 reaction_8 (6 cFOS)
k12 0.001 reaction_9 (7 pcFOS)

Assignment rules

ppERKc = x1 - x2

Rate rules

Algebraic rules

Trigger Assignments